Schematic representation of lipid II amidation in S
First insights of peptidoglycan amidation in Gram-positive bacteria - the high-resolution crystal structure of Staphylococcus aureus glutamine amidotransferase GatD. Francisco Leisico, et al. Sci Rep. 2018;8:5313. PMC5871853, Figure 1

Schematic representation of lipid II amidation in S. aureus. The MurT-GatD-catalysed amidation reaction in the PG biosynthetic pathway is divided in two stages: first, in GatD, deamidation of glutamine releases ammonia, which travels to MurT, where it is used to amidate the stem peptide residue D-iso-Glu of lipid II to D-iso-Gln in the amidated lipid II.
